Pathway figure: Three mechanisms for plastid retrograde signaling during stress.High light and drought stress can lead to the production of several metabolites within plastids that act as messengers to regulate nuclear gene expression
Paper: Organelle Signaling: How Stressed Chloroplasts Communicate with the Nucleus. Jesse D. Woodson, et al. Curr Biol. ;22(17):R690-R692. PMC4854192, F1
Possible Homo sapiens genes, matched automatically to the figure's text: TNFSF14, MFAP1, REG3A, CHRDL1

Caption: Three mechanisms for plastid retrograde signaling during stress.High light and drought stress can lead to the production of several metabolites within plastids that act as messengers to regulate nuclear gene expression. Singlet oxygen (1O2) production occurs in high light when excess electrons are transferred from chlorophyll (Chl) molecules in photosystem II (PSII) to molecular oxygen. This leads to the oxidation of β-carotene to produce β-cyclocitral, which can then regulate 1O2-responsive genes in the nucleus. Although its role is unknown, the plastid Executor1 (EXE1) protein is required for normal 1O2signaling []. High light or drought stress also leads to the accumulation of 3′-phosphoadenosine 5′-phosphate (PAP) and methylerythritol cyclodiphosphate (MEcPP). PAP is able to travel through the cytoplasm to the nucleus where it interacts with 5′ to 3′ exoribonucleases (XRNs) to regulate stress responsive genes. SAL1 regulates PAP levels in the plastid by converting PAP to AMP. MEcPP is an intermediate of the plastid methylerythritol phosphate (MEP) pathway and its accumulation during stress is specifically responsible for the regulation of nuclear stress genes. In bacteria, MEcPP destabilizes histone-like-DNA complexes, suggesting a possible model for gene regulation. Figure adapted from [,].
